Endonuclease 8-like 3 (gene NEIL3, UniProt Q8K203, HMDBP13639); also called DNA glycosylase FPG2, DNA glycosylase/AP lyase Neil3, Endonuclease VIII-like 3, Nei-like protein 3

Organism: Mus musculus
EC: 3.2.2.-, 4.2.99.18
Specific function: DNA glycosylase which prefers single-stranded DNA (ssDNA), or partially ssDNA structures such as bubble and fork structures, to double-stranded DNA (dsDNA) (PubMed:20185759, PubMed:22065741, PubMed:22569481, PubMed:22959434, PubMed:23305905, PubMed:23313161). Mediates interstrand cross-link repair in response to replication stress: acts by mediating DNA glycosylase activity, cleaving one of the two N-glycosyl bonds comprising the interstrand cross-link, which avoids the formation of a double-strand break but generates an abasic site that is bypassed by translesion synthesis polymerases (By similarity). In vitro, displays strong glycosylase activity towards the hydantoin lesions spiroiminodihydantoin (Sp) and guanidinohydantoin (Gh) in both ssDNA and dsDNA; also recognizes FapyA, FapyG, 5-OHU, 5-OHC, 5-OHMH, Tg and 8-oxoA lesions in ssDNA (PubMed:20185759, PubMed:22065741, PubMed:22569481, PubMed:22959434, PubMed:23305905, PubMed:23313161). No activity on 8-oxoG detected (PubMed:20185759, PubMed:22065741, PubMed:22569481, PubMed:22959434, PubMed:23305905, PubMed:23313161). Also shows weak DNA-(apurinic or apyrimidinic site) lyase activity (PubMed:20185759, PubMed:22065741, PubMed:22569481, PubMed:22959434, PubMed:23305905, PubMed:23313161). In vivo, appears to be the primary enzyme involved in removing Sp and Gh from ssDNA in neonatal tissues (PubMed:20185759, PubMed:22065741, PubMed:22569481, PubMed:22959434, PubMed:23305905, PubMed:23313161).
Domains: zf-RanBP (PF00641), H2TH (PF06831), zf-GRF (PF06839)

Pathways
Base excision repair (map03410)

Associated metabolites
Hydantoin

Gene Ontology
Biological process: interstrand cross-link repair; base-excision repair
Cellular component: nucleoplasm; chromosome; nucleus
Molecular function: class I DNA-(apurinic or apyrimidinic site) endonuclease activity; MCM complex binding; DNA N-glycosylase activity; damaged DNA binding; double-stranded DNA binding; single-stranded DNA binding; bubble DNA binding; DNA-(apurinic or apyrimidinic site) lyase activity; zinc ion binding

References
PMID 15489334, PMID 16141072, PMID 16428305, PMID 22569481, PMID 20185759, PMID 19426544, PMID 19170771, PMID 22065741, PMID 22959434, PMID 23305905, PMID 23313161